Organism: Pseudomonas aeruginosa PAO1
Location: Cytoplasmic

Protein: 50S ribosomal protein L34 (rpmH, PA5570)